Protein: EIF4ENIF1 (eukaryotic translation initiation factor 4E nuclear import factor 1)
Species: Homo sapiens
Database: PhosphoSitePlus regulatory sites
Protein type: Karyopherin; Nuclear import; Translation
UniProt: Q9NRA8

Modified sites with a known effect (6):
- S301 phosphorylation: DAVLPEQsPGDFDFN | domain EIF4E-T | function: molecular association, regulation | protein binding: 4E-T (induced) | note: required for processing bodies (PBs or P bodies) assembly | PMID 22966201
- S374 phosphorylation: GLEQAILsPGQNSGN | domain EIF4E-T | function: molecular association, regulation | protein binding: 4E-T (induced) | note: required for processing bodies (PBs or P bodies) assembly | PMID 22966201
- S513 phosphorylation: NLESHLMsPAEIPGQ | domain EIF4E-T | function: molecular association, regulation | protein binding: 4E-T (induced) | note: required for processing bodies (PBs or P bodies) assembly | PMID 22966201
- S587 phosphorylation: YLRPRIPsPIGFTPG | domain EIF4E-T | function: molecular association, regulation | protein binding: 4E-T (induced) | note: required for processing bodies (PBs or P bodies) assembly | PMID 22966201
- S693 phosphorylation: ASITSMLsPSFTPTS | domain EIF4E-T | function: molecular association, regulation | protein binding: 4E-T (induced) | note: required for processing bodies (PBs or P bodies) assembly | PMID 22966201
- S752 phosphorylation: PSADRDSsPTTNSKL | function: molecular association, regulation | protein binding: 4E-T (induced) | note: required for processing bodies (PBs or P bodies) assembly | PMID 22966201
